Compound: Isouvaretin
KEGG compound C09759
Also called: 1-(4,6-Dihydroxy-3-((2-hydroxyphenyl)methyl)-2-methoxyphenyl)-3-phenyl-1-propanone

[Properties]
  Formula: C23H22O5
  Exact mass: 378.1467
  Mol weight: 378.42

[Classification]
  Lipids > PK  Polyketides > PK12 Flavonoids > PK1212 Chalcones and dihydrochalcones
  Phytochemical compounds > Flavonoids > Flavonoids > Dihydrochalcones

[Cross-references]
  CAS: 61463-03-4
  PubChem: 11947
  ChEBI: 6068
  LIPIDMAPS: LMPK12120467
  KNApSAcK: C00000974
  J-GLOBAL: J18.094G
